A human disease entry

[Genes]
* ECM1 (extracellular matrix protein 1)

Name of this disease: Lipoid proteinosis
KEGG disease H00883
Also called: Urbach-Wiethe disease
Category: Congenital malformation

Lipoid proteinosis (LP) is a rare autosomal recessive disorder characterized histologically by infiltration of periodic acid Schiff-positive hyaline material into the skin, upper aerodigestive tract, and internal organs. Infantile hoarseness is a common presenting feature of the disease due to infiltration of larynx. In two-thirds of the cases, voice changes are present at birth or in early infancy as the first manifestation. The disorder has been shown to result from loss-of-function mutations in the extracellular matrix protein 1 gene. The function of the protein extracellular matrix protein 1 gene is still unclear.

[Classification]
* Human diseases in ICD-11 classification > 20 Developmental anomalies > Multiple developmental anomalies or syndromes > LD27  Syndromes with skin or mucosal anomalies as a major feature

[Cross-references]
* ICD-11: LD27.Y
* MeSH: D008065
* OMIM: 247100

[References]
* Di Giandomenico S et al. Lipoid proteinosis: case report and review of the literature. Acta Otorhinolaryngol Ital 26:162-7 (2006)
* Acar A et al. Lipoid proteinosis of larynx: review of four cases. Int J Pediatr Otorhinolaryngol 68:1557-61 (2004) doi:10.1016/j.ijporl.2004.07.012
